# Targets of PGD1

Organism: Saccharomyces cerevisiae S288C
Source: Saccharomyces Genome Database

Targets (20):
- RDN25-1, 25S ribosomal RNA: microarray RNA expression level
- PHO89 (YBR296C), Pho89p: microarray RNA expression level
- HSP30 (YCR021C), Hsp30p: microarray RNA expression level
- SPC110 (YDR356W), Spc110p: microarray RNA expression level
- PUS6 (YGR169C), pseudouridine synthase PUS6: microarray RNA expression level
- YLR035C-A, gag-pol fusion protein: microarray RNA expression level
- ASP3-1 (YLR155C), asparaginase ASP3-1: microarray RNA expression level
- ASP3-2 (YLR157C), asparaginase ASP3-2: microarray RNA expression level
- ASP3-3 (YLR158C), asparaginase ASP3-3: microarray RNA expression level
- YLR159W, uncharacterized protein: microarray RNA expression level
- ASP3-4 (YLR160C), asparaginase ASP3-4: microarray RNA expression level
- YLR162W, uncharacterized protein: microarray RNA expression level
- RRT15 (YLR162W-A), Rrt15p: microarray RNA expression level
- FRE1 (YLR214W), ferric/cupric-chelate reductase: microarray RNA expression level
- PML39 (YML107C), Pml39p: microarray RNA expression level
- YMR046C, gag protein: microarray RNA expression level
- YMR085W, uncharacterized protein: microarray RNA expression level
- YOR192C-B, gag-pol fusion protein: microarray RNA expression level
- FIT2 (YOR382W), Fit2p: microarray RNA expression level
- FIT3 (YOR383C), Fit3p: microarray RNA expression level

Regulator gene: YGL025C, Pgd1p
